Ferumoxides (JAN/USP)
KEGG drug D03916
Also called: Feridex I.V. (TN)

## Properties
- Formula: (Fe2O3)m (FeO)n

## Efficacy
- Diagnostic aid (paramagnetic)

## Comment
- 0<n/m<1

## Cross-references
- CAS: 119683-68-0
- PubChem: 17397989
- J-GLOBAL: J2.210.773I
